Curated chemical-gene interactions, Comparative Toxicogenomics Database
Organism: Anolis carolinensis

The compound binds to protein:
- ESR1 (PMID 11162928)

Compound: Diethylstilbestrol (MeSH D004054)
